EPRS: innate immunity interactions
Curated in InnateDB. Organism: Homo sapiens.

Complex of 4 interactors (physical association). mass spectrometry studies of complexes, monocyte, histiocytic lymphoma cell, PMID 15479637
EZH2 interacts with EPRS (physical association). anti bait coimmunoprecipitation, epithelial cell, prostate gland, PMID 24457600; affinity chromatography technology, PMID 24457600
RNF2 interacts with EPRS (physical association). anti bait coimmunoprecipitation, epithelial cell, prostate gland, PMID 24457600; affinity chromatography technology, PMID 24457600